Taf13 (MGI:MGI:1913500)
GO-CAM causal activity model. Organism: Mus musculus.

Annotated activities:
- Taf13 has DNA binding [PMID 18722179]
- Taf13 has protein binding; input Taf11 [PMID 11591653]
Other statements:
- Taf13 (located in nucleus) [PMID 18722179]